Organism: Escherichia coli K-12 MG1655
Source: EcoCyc 27.1

Steps:
1. GDP-α-D-mannose => H2O + GDP-4-dehydro-6-deoxy-α-D-mannose (EC 4.2.1.47)
   enzyme: GDP-mannose 4,6-dehydratase, encoded by gmd (b2053); cofactors: NADP+; activated by Mg2+, Ca2+; inhibited by p-chloromercuriphenylsulfonate, GDP-β-L-fucose (competitive), GDP-α-D-glucose; Km GDP-α-D-mannose 280 µM, GDP-α-D-mannose 222 µM, GDP-α-D-mannose 260 µM, GDP-α-D-mannose 550 µM, GDP-α-D-mannose 220 µM; kcat GDP-α-D-mannose 5 /s; evidence: experimental, PMID 9257704. Note: The enzyme from E. coli 0111-B4 was inhibited by p-chloromercuriphenylsulfonate. The GDP-4-dehydro-6-deoxy-D-mannose product of the reaction is unstable [PMID 14299611].
2. GDP-4-dehydro-6-deoxy-α-D-mannose => GDP-4-dehydro-6-L-deoxygalactose (EC 5)
   part of the overall reaction H+ + NADPH + GDP-4-dehydro-6-deoxy-α-D-mannose => GDP-β-L-fucose + NADP+
   enzyme: GDP-L-fucose synthase, encoded by fcl (b2052); inhibited by GDP-β-L-fucose (competitive), GDP (competitive), NADP+ (competitive); Km NADPH 9 µM, GDP-4-dehydro-6-deoxy-α-D-mannose 29 µM; evidence: experimental, PMID 10480878, 19053199. Note: Studies have shown that the equilibrium of this reaction strongly favors production of GDP-L-fucose and NADP+ [PMID 19053199].
3. GDP-4-dehydro-6-L-deoxygalactose + NADPH + H+ => GDP-β-L-fucose + NADP+ (EC 1)
   part of the overall reaction H+ + NADPH + GDP-4-dehydro-6-deoxy-α-D-mannose => GDP-β-L-fucose + NADP+
   enzyme: GDP-L-fucose synthase, encoded by fcl (b2052); inhibited by GDP-β-L-fucose (competitive), GDP (competitive), NADP+ (competitive); Km NADPH 9 µM, GDP-4-dehydro-6-deoxy-α-D-mannose 29 µM; evidence: experimental, PMID 10480878, 19053199. Note: Studies have shown that the equilibrium of this reaction strongly favors production of GDP-L-fucose and NADP+ [PMID 19053199].

Genes (2): gmd, fcl

This is the pathway GDP-L-fucose biosynthesis I (from GDP-D-mannose)

Identifier: PWY-66
Synonyms: GDP-L-fucose biosynthesis I (de novo synthesis)
Pathway class: GDP-sugar Biosynthesis
Part of: colanic acid building blocks biosynthesis
Linked pathways: GDP-α-D-mannose -> GDP-mannose biosynthesis
Evidence: experimental
References: PMID 9473059, 9257704, 19053199

Summary:
General Background

L-fucose is an important monosaccharide found in a diverse array of organisms. It is a carbohydrate component of bacterial lipopolysaccharides, mammalian and plant glycoproteins and various plant cell wall polysaccharides. Fucosylation is performed by fucosyltransferases which require the activated form GDP-L-fucose as the donor substrate. The formation of GDP-L-fucose occurs via two routes, a de novo synthesis route from GDP-α-D-mannose (this pathway), and a eukaryotic salvage pathway leading to the formation of UDP-fucose from free L-fucose (see GDP-L-fucose biosynthesis II (from L-fucose)). 

The de novo synthesis of GDP-L-fucose from GDP-D-mannose comprises three catalytic steps: a 4,6-dehydration, a 3,5-epimerization, and a 4-reduction. The first reaction step is catalyzed by GDP-mannose 4,6-dehydratase, which involves the formation of the intermediate GDP-4-dehydro-6-deoxy-D-mannose. This compound is also a common intermediate in the synthesis of other bacterial deoxyhexoses derived from GDP-D-mannose (see MetaCyc pathways GDP-6-deoxy-D-talose biosynthesis GDP-D-perosamine biosynthesis GDP-D-rhamnose biosynthesis and GDP-L-colitose biosynthesis). In bacteria (including E. coli), fungi, plants and humans, the second and third reactions have been shown to be catalyzed by a single bifunctional polypeptide, GDP-fucose synthase [PMID 12881408, 9525924, 8910301, 20035716].

In the Enterobacteriaceae colanic acid (M antigen) is a polyanionic extracellular heteropolysaccharide containing a repeat unit with D-glucose, L-fucose, D-galactose, and D-glucuronate sugars that are nonstoichiometrically decorated with O-acetyl and pyruvate side chains [PMID 4902806, 4941627]. The sugars must be activated in the form of nucleotide sugars (such as GDP-β-L-fucose) before their assembly [PMID 8759852, 8763957] (see pathway COLANSYN-PWY). Colanic acid biosynthesis has been linked to a cluster of 19 wca genes that includes wcaG (fcl) encoding GDP-fucose synthase [PMID 8759852, 9473059].

About This Pathway

L-fucose is biosynthesized as the sugar nucleotide GDP-L-fucose. Its biosynthesis from GDP-D-mannose begins with dehydration of this compound to GDP-4-dehydro-6-deoxy-D-mannose by the product of gene gmd. Then the bifunctional GDP-fucose synthase catalyzes the two-step (epimerase/reductase) synthesis of GDP-fucose from GDP-4-dehydro-6-deoxy-D-mannose via a GDP-4-dehydro-6-L-deoxygalactose intermediate [PMID 9473059]. The overall reaction is defined by EC 1.1.1.271 and is carried out at a single active site on the enzyme [PMID 19053199].

This pathway requires NADPH as a reducing cofactor. Overexpression of endogenous NADPH-regenerating enzymes in recombinant E. coli increased GDP-L-fucose production under optimized conditions [PMID 21538115]. In another study, overexpression of inosine/guanosine kinase encoded by gene gsk led to a significant improvement of GDP-L-fucose production. This was attributed to the increased level of intracellular GMP as a source of GTP which is required for this pathway (as shown in the pathway link to GDP-mannose biosynthesis) [PMID 22159740].
